ecdysteroid metabolism (arthropods)

Source: MetaCyc pathway diagram

Processes:
1. an ecdysteroid + ATP => an ecdysteroid 22-phosphate + ADP + H+
   catalysed by: Eck
2. H2O + an ecdysteroid 22-phosphate => phosphate + an ecdysteroid
   catalysed by: ecdysteroid-phosphate phosphatase
3. ecdysone + O2 => 3-dehydroecdysone + hydrogen peroxide
   catalysed by: ecdysone oxidase
4. NADPH + H+ + 3-dehydroecdysone => NADP+ + 3-epiecdysone
   catalysed by: 3-dehydroecdysone-3α-reductase
5. 3 a [reduced flavoprotein] + 3 O2 + 20-hydroxyecdysone => H+ + 3 an [oxidized flavoprotein] + 4 H2O + 20-hydroxyecdysonate
   catalysed by: cytochrome P450 18a1

Identifier: PWY-7321
